LacCer (cpd00947) in ModelSEED biochemistry

formula C31H56NO13R, charge 0, mass 651.0; SMILES *C(=O)N[C@@H](CO[C@@H]1O[C@H](CO)[C@@H](O[C@@H]2O[C@H](CO)[C@H](O)[C@H](O)[C@H]2O)[C@H](O)[C@H]1O)[C@H](O)/C=C/CCCCCCCCCCCCC

Synonyms: (2S,3R,4E)-2-alkanamido-3-hydroxyoctadec-4-en-1-yl 4-O-beta-D-galactopyranosyl-beta-D-glucopyranoside; (Gal)1 (Glc)1 (Cer)1; CDw17; D-Galactosyl-1,4-beta-D-glucosylceramide; Gal-beta1->4Glc-beta1->1'Cer; Galbeta1-4Glcbeta-Cer; Lactosyl-N-acylsphingosine; Lactosylceramide

KEGG C01290, G00092; ChEBI 17950

Formed in:
- UDP-galactose + Glucocerebroside <=> UDP + H+ + LacCer (rxn02408, EC 2.4.1.274)
- H2O + D-Galactosyl-D-galactosyl-D-glucosyl-N-acylsphingosine <=> Galactose + LacCer (rxn02492, EC 3.2.1.47)
- H2O + GA2 <=> N-Acetyl-D-chondrosamine + LacCer (rxn02495, EC 3.2.1.52)
- H2O + Trihexosylceramide <=> LacCer + Galactose (rxn02583, EC 3.2.1.22)
- H2O + Trihexosylceramide <=> Galactose + LacCer (rxn11988, EC 3.2.1.22, 3.2.1.47)
- H2O + GA2 <=> LacCer + N-Acetyl-beta-D-galactosamine (rxn15406, EC 3.2.1.52)
- H2O + Trihexosylceramide <=> beta D-Galactose + LacCer (rxn15415, EC 3.2.1.22)
- H2O + Trihexosylceramide <=> alpha-D-Galactose + LacCer (rxn15416, EC 3.2.1.22)
- H2O + Globotriaosylceramide <=> alpha-D-Galactose + LacCer (rxn31483)
- UDP-galactose + Glucocerebroside <=> ADP + UDP + LacCer (rxn31672, EC 2.4.1.-)
- H2O + Globotriaosylceramide <=> Galactose + LacCer (rxn39559)
- H2O + McOse3Cer <=> Galactose + LacCer (rxn39615)
- Glucocerebroside + UDP-D-galactopyranose <=> UDP + H+ + LacCer (rxn50008)
Consumed in:
- H2O + LacCer <=> beta D-Galactose + Glucocerebroside (rxn02409, EC 3.2.1.23)
- UDP-galactose + LacCer <=> UDP + H+ + Trihexosylceramide (rxn02491, EC 2.4.1.228)
- CMP-N-acetylneuraminate + LacCer <=> CMP + H+ + Neu5Ac-alpha2->6Gal-beta1->4Glc-beta1->1'Cer (rxn02493, EC 2.4.99.11)
- UDP-N-acetyl-D-galactosamine + LacCer <=> UDP + H+ + GA2 (rxn02494, EC 2.4.1.92)
- UDP-N-acetylglucosamine + LacCer <=> UDP + H+ + Ceramidetrihexoside (rxn03099, EC 2.4.1.206)
- CMP-N-acetylneuraminate + LacCer <=> CMP + H+ + GM3 (rxn06393, EC 2.4.99.11, 2.4.99.9)
- Neu5Ac + LacCer <=> H2O + GM3 (rxn06394, EC 3.2.1.18)
- H2O + LacCer <=> Galactose + Glucocerebroside (rxn11567, EC 3.2.1.23)
- H2O + LacCer <=> alpha-D-Galactose + Glucocerebroside (rxn15402, EC 3.2.1.23)
- LacCer + N-Acetyl-alpha-neuraminate <=> H2O + GM3 (rxn15404, EC 3.2.1.18)
- LacCer + N-Acetyl-beta-neuraminate <=> H2O + GM3 (rxn15405, EC 3.2.1.18)
- UDP-galactose + LacCer <=> UDP + Globotriaosylceramide (rxn39558)
- UDP-N-acetylglucosamine + LacCer <=> UDP + Lc3Cer (rxn39566)
- LacCer + UDP-D-galactopyranose <=> UDP + H+ + Trihexosylceramide (rxn48719)
- 3-phosphoadenylylsulfate + LacCer <=> Adenosine 3-5-bisphosphate + H+ + beta-D-3-sulfogalactosyl-(1->4)-beta-D-glucosyl-(1<->1')-N-acylsphing-4-enine (rxn51434)
- LacCer + UDP-D-galactopyranose <=> UDP + H+ + iGb3Cer (rxn51472)
- LacCer + UDP-GalNAc <=> UDP + H+ + GA2 (rxn52470)